MNXR200806: reaction in the MetaNetX namespace

Reaction: AH2 + 2 3-(4-hydroxyphenyl)pyruvate + 2 ATP + O2 = 2 diphosphate + aspulvinone E + CO2 + A + 2 AMP + H2O
Not balanced or not checked.

The same reaction in each source database:
- Rhea 63824: 2 3-(4-hydroxyphenyl)pyruvate + AH2 + 2 ATP + O2 = aspulvinone E + A + 2 AMP + CO2 + 2 diphosphate + H2O + H(+)
